EC 3.1.1.23: acylglycerol lipase (BRENDA) (part 4 of 6)
Reaction: CnHmCO-C3O3H7 + H2O = CnHmCO2H + glycerol

Freitas, L.; Paula, A.; dos Santos, J.; Zanin, G.; de Castro, H. Enzymatic synthesis of monoglycerides by esterification reaction using Penicillium camembertii lipase immobilized on epoxy SiO2-PVA composite (2010), J. Mol. Catal. B, 65, 87-90.
Organisms: Penicillium camemberti
Substrates and products: glycerol + lauric acid <=> monolaurin + H2O (93% conversion after 6 h); glycerol + myristic acid <=> monomyristin + H2O (60% conversion after 6 h); glycerol + oleic acid <=> monoolein + H2O (46% conversion after 6 h); glycerol + palmitic acid <=> monopalmitin + H2O (50% conversion after 6 h); glycerol + stearic acid <=> monostearin + H2O (60% conversion after 6 h)
Names used: lipase G

Keimpema, E.; Barabas, K.; Morozov, Y.M.; Tortoriello, G.; Torii, M.; Cameron, G.; Yanagawa, Y.; Watanabe, M.; Mackie, K.; Harkany, T. Differential subcellular recruitment of monoacylglycerol lipase generates spatial specificity of 2-arachidonoyl glycerol signaling during axonal pathfinding (2010), J. Neurosci., 30, 13992-14007.
Organisms: Mus musculus
Substrates and products: 2-arachidonoylglycerol + H2O -> glycerol + arachidonic acid
Function: malfunction (MGL inactivation drives a CB1 cannabinoid receptor-dependent axonal growth response)
Source tissue: brain (MGL is expressed in central and peripheral axons of the fetal nervous system by embryonic day 12.5. MGL coexists with sn-1-diacylglycerol lipase alpha and CB1 cannabinoid receptors in corticofugal axons of pyramidal cells); brain cortex (MGL and CB1 cannabinoid receptors are coexpressed in corticofugal but not thalamocortical axons)
Names used: MGL; monoacylglycerol lipase

Karageorgos, I.; Tyukhtenko, S.; Zvonok, N.; Janero, D.R.; Sallum, C.; Makriyannis, A. Identification by nuclear magnetic resonance spectroscopy of an active-site hydrogen-bond network in human monoacylglycerol lipase (hMGL): implications for hMGL dynamics, pharmacological inhibition, and catalytic mechanism (2010), Mol. Biosyst., 6, 1381-1388.
Organisms: Homo sapiens
Substrates and products: 2-arachidonoylglycerol + H2O -> glycerol + arachidonic acid; arachidonoyl-7-hydroxy-6-methoxy-4-methylcoumarin ester + H2O -> arachidonic acid + 7-hydroxy-6-methoxy-4-methylcoumarin
Inhibitors (-): AM6701 (MGL inhibition by AM6701 involves a covalent interaction resulting in the enzyme's rapid, selective carbamoylation at its catalytic serine nucleophile (Ser122)); JZL184; N-arachidonoylmaleimide (inhibits MGL through partial enzyme alkylation at Cys208 and/or Cys242 (Cys242 being favored))
Variants: C208A (the mutation does not affect enzyme catalytic activity); C242A (the mutation does not affect enzyme catalytic activity); D239T (the mutation substantially compromises enzyme activity)
Cloning: expressed in Escherichia coli BL21(DE3) cells
Purification: immobilized metal affinity column chromatography
Names used: MGL; monoacylglycerol lipase

Chanda, P.K.; Gao, Y.; Mark, L.; Btesh, J.; Strassle, B.W.; Lu, P.; Piesla, M.J.; Zhang, M.Y.; Bingham, B.; Uveges, A.; Kowal, D.; Garbe, D.; Kouranova, E.V.; Ring, R.H.; Bates, B.; Pangalos, M.N.; Kennedy, J.D.; Whiteside, G.T.; Samad, T.A. Monoacylglycerol lipase activity is a critical modulator of the tone and integrity of the endocannabinoid system (2010), Mol. Pharmacol., 78, 996-1003.
Organisms: Mus musculus
Substrates and products: 2-arachidonoylglycerol + H2O -> glycerol + arachidonic acid (more than 80% of 2-arachidonoylglycerol (0.05 mM) is hydrolyzed after 90 min in the presence of 0.02 mg of MAGL(+/+) brain extracts at room temperature)
Function: malfunction (mice lacking MAGL exhibit dramatically reduced 2-arachidonoylglycerol hydrolase activity and highly elevated 2-arachidonoylglycerol levels in the nervous system leading to desensitization of brain CB1 receptors with a significant reduction of cannabimimetic effects of CB1 agonists. MAGL-deficient mice do not show alterations in neuropathic and inflammatory pain sensitivity); physiological function (monoacylglycerol lipase activity is a critical modulator of the tone and integrity of the endocannabinoid system)
Source tissue: brain
Cloning: expressed in Escherichia coli
Names used: MAGL; monoacylglycerol lipase

Jermsuntiea, W.; Aki, T.; Toyoura, R.; Iwashita, K.; Kawamoto, S.; Ono, K. Purification and characterization of intracellular lipase from the polyunsaturated fatty acid-producing fungus Mortierella alliacea (2011), New Biotechnol., 28, 158-164.
Organisms: Mortierella alliacea, Mortierella alliacea YN-15
Substrates and products: 1-monocaprylin + H2O -> ? [Mortierella alliacea]; 1-monolinolein + H2O -> ? (one of the most preferred substrates) [Mortierella alliacea]; 1-monolinolenin + H2O -> ? (best substrate) [Mortierella alliacea]; 1-monoolein + H2O -> ? (one of the most preferred substrates) [Mortierella alliacea]; 1-monopalmitin + H2O -> ? [Mortierella alliacea]; 2-monolinolein + H2O -> ? [Mortierella alliacea]; 2-monoolein + H2O -> ? [Mortierella alliacea]; methylcaprylate + H2O -> ? (low activity) [Mortierella alliacea]; methyloleate + H2O -> ? (low activity) [Mortierella alliacea]; monoacylglycerols containing long-chain unsaturated fatty acids and phosphatidylcholine are preferentially hydrolyzed over triacylglycerols and fatty acid methyl esters. Triacylglycerol may be formed via 2-monoacylglycerol [Mortierella alliacea, Mortierella alliacea YN-15]; the enzyme also uses soybean oil, sesame oil, rapeseed oil, camellia oil, olive oil and linseed oil as substrates. 1,3-dicaprylin, 1,3-dipalmitin, 1,2-diolein, 1,3-diolein, 1,2-dilinolein, methylbutyrate, methyllaurate, methylpalmitate, methylpamitoleate, methylsterate, methyllinoleate, methyllinolenate, and methyleicosapentaenoate yield no detectable activity at either 30 or 50°C [Mortierella alliacea, Mortierella alliacea YN-15]; phosphatidylcholine + H2O -> ? (one of the most preferred substrates) [Mortierella alliacea, Mortierella alliacea YN-15]; tricaprylin + H2O -> ? [Mortierella alliacea, Mortierella alliacea YN-15]; trieicosapentaenoin + H2O -> ? (low activity) [Mortierella alliacea]; trilaurin + H2O -> ? (low activity) [Mortierella alliacea]; trilinolein + H2O -> ? (low activity) [Mortierella alliacea]; trilinolenin + H2O -> ? (low activity) [Mortierella alliacea]; triolein + H2O -> ? (the lipase strongly hydrolyzes the sn-1/3 ester bonds and weakly hydrolyzes the sn-2 ester bonds of triolein) [Mortierella alliacea, Mortierella alliacea YN-15]; tripalmitin + H2O -> ? [Mortierella alliacea]; tripalmitolein + H2O -> ? [Mortierella alliacea]; tristearin + H2O -> ? [Mortierella alliacea]
Metals and ions: Ca2+ (129% activity at 1 mM) [Mortierella alliacea]; not activated by K+ [Mortierella alliacea]; Na+ (110% activity at 1 mM) [Mortierella alliacea]
Inhibitors (-): 2-mercaptoethanol (50% residual activity at 1 mM) [Mortierella alliacea]; Co2+ (47% residual activity at 1 mM) [Mortierella alliacea]; Cu2+ (35% residual activity at 1 mM) [Mortierella alliacea]; diethyldicarbonate (20% residual activity at 1 mM) [Mortierella alliacea]; diisopropylfluorophosphate (75% residual activity at 1 mM) [Mortierella alliacea]; EDTA (50% residual activity at 1 mM) [Mortierella alliacea]; Fe3+ (35% residual activity at 1 mM) [Mortierella alliacea]; Hg2+ (30% residual activity at 1 mM) [Mortierella alliacea]; Mn2+ (58% residual activity at 1 mM) [Mortierella alliacea]; p-chloromercuribenzoic acid (45% residual activity at 1 mM) [Mortierella alliacea]; phenylmethylsulfonyl fluoride (70% residual activity at 1 mM) [Mortierella alliacea]; Zn2+ (27% residual activity at 1 mM) [Mortierella alliacea]
IC50: 1 mM for EDTA (in 50 mM phosphate buffer (pH 7.4), at 30°C) [Mortierella alliacea]; 1 mM for 2-mercaptoethanol (in 50 mM phosphate buffer (pH 7.4), at 30°C) [Mortierella alliacea]
Specific activity: 29 µmol/min/mg (crude enzyme, using olive oil as substrate, at pH 7.4, 30°C) [Mortierella alliacea]; 179 µmol/min/mg (after 6.2fold purification, using olive oil as substrate, at pH 7.4, 30°C) [Mortierella alliacea]
Subunits: x * 11000, SDS-PAGE [Mortierella alliacea]; x * 10965, MALDI-TOF mass spectrometry [Mortierella alliacea]
Molecular weight: 10965 Da (x * 10965, MALDI-TOF mass spectrometry) [Mortierella alliacea]; 11000 Da (x * 11000, SDS-PAGE) [Mortierella alliacea]
pH optimum: 9 [Mortierella alliacea]
pH range: 2-12 [Mortierella alliacea]
Temperature optimum: 50 °C [Mortierella alliacea]
Temperature range: 20-80 °C [Mortierella alliacea]
Thermal stability: 70 °C (the enzyme is completely inactivated when preincubated for 1 h at over 70°C) [Mortierella alliacea]
Purification: acetone precipitation, phenyl-Sepharose column chromatography, and Superdex 200 gel filtration [Mortierella alliacea]
Application: synthesis (the highly stable Mortierella alliacea lipase may be useful for the synthesis of structured lipids, particularly acylglycerols containing functional unsaturated fatty acids at the sn-2 position) [Mortierella alliacea]
Names used: lipase [Mortierella alliacea]

Schalk-Hihi, C.; Schubert, C.; Alexander, R.; Bayoumy, S.; Clemente, J.C.; Deckman, I.; DesJarlais, R.L.; Dzordzorme, K.C.; Flores, C.M.; Grasberger, B.; Kranz, J.K.; Lewandowski, F.; Liu, L.; Ma, H.; Maguire, D.; Macielag, M.J.; McDonnell, M.E.; Mezzasalma Haarlander, T.; Miller, R.; Milligan, C.; R, R.e. Crystal structure of a soluble form of human monoglyceride lipase in complex with an inhibitor at 1.35 A resolution (2011), Protein Sci., 20, 670-683.
Organisms: Homo sapiens
Protein: MGLL (Q99685)
Natural substrates and products: 2-arachidonoylglycerol + H2O -> glycerol + arachidonic acid
Substrates and products: 4-methylumbelliferyl butyrate + H2O -> 4-methylumbelliferol + butyrate; umbelliferyl arachidonate + H2O -> umbelliferol + arachidonic acid
Inhibitors (-): methyl arachidonyl fluorophosphonate (irreversible active-site inhibitor of monoglyceride lipase)
KM: 0.084 mM for 4-Methylumbelliferyl butyrate (mutant enzyme L167Q/L171Q, in 20 mM PIPES, pH 7.0, and 150 mM NaCl at 37°C); 0.084 mM for 4-Methylumbelliferyl butyrate (mutant enzyme L167Q/L174Q, in 20 mM PIPES, pH 7.0, and 150 mM NaCl at 37°C); 0.089 mM for 4-Methylumbelliferyl butyrate (mutant enzyme L171Q/L174Q, in 20 mM PIPES, pH 7.0, and 150 mM NaCl at 37°C); 0.09 mM for 4-Methylumbelliferyl butyrate (mutant enzyme L169S/L176S/K160A, in 20 mM PIPES, pH 7.0, and 150 mM NaCl at 37°C); 0.105 mM for 4-Methylumbelliferyl butyrate (mutant enzyme L171Q, in 20 mM PIPES, pH 7.0, and 150 mM NaCl at 37°C); 0.11 mM for 4-Methylumbelliferyl butyrate (mutant enzyme L169S/L176S/K226A, in 20 mM PIPES, pH 7.0, and 150 mM NaCl at 37°C); 0.123 mM for 4-Methylumbelliferyl butyrate (mutant enzyme L169S/L176S/K36A/K226A, in 20 mM PIPES, pH 7.0, and 150 mM NaCl at 37°C); 0.124 mM for 4-Methylumbelliferyl butyrate (mutant enzyme L169S/L176S/K36A, in 20 mM PIPES, pH 7.0, and 150 mM NaCl at 37°C); 0.136 mM for 4-Methylumbelliferyl butyrate (mutant enzyme L169S/L176S, in 20 mM PIPES, pH 7.0, and 150 mM NaCl at 37°C); 0.137 mM for 4-Methylumbelliferyl butyrate (mutant enzyme L169S/L176S/K165A, in 20 mM PIPES, pH 7.0, and 150 mM NaCl at 37°C); 0.162 mM for 4-Methylumbelliferyl butyrate (wild type enzyme, in 20 mM PIPES, pH 7.0, and 150 mM NaCl at 37°C)
kcat: 0.45 s-1 for 4-Methylumbelliferyl butyrate (mutant enzyme L169S/L176S/K165A, in 20 mM PIPES, pH 7.0, and 150 mM NaCl at 37°C); 0.5 s-1 for 4-Methylumbelliferyl butyrate (mutant enzyme L169S/L176S/K160A, in 20 mM PIPES, pH 7.0, and 150 mM NaCl at 37°C); 0.5 s-1 for 4-Methylumbelliferyl butyrate (mutant enzyme L169S/L176S/K36A/K226A, in 20 mM PIPES, pH 7.0, and 150 mM NaCl at 37°C); 0.63 s-1 for 4-Methylumbelliferyl butyrate (mutant enzyme L169S/L176S/K226A, in 20 mM PIPES, pH 7.0, and 150 mM NaCl at 37°C); 0.78 s-1 for 4-Methylumbelliferyl butyrate (mutant enzyme L171Q/L174Q, in 20 mM PIPES, pH 7.0, and 150 mM NaCl at 37°C); 0.8 s-1 for 4-Methylumbelliferyl butyrate (mutant enzyme L169S/L176S, in 20 mM PIPES, pH 7.0, and 150 mM NaCl at 37°C); 0.85 s-1 for 4-Methylumbelliferyl butyrate (mutant enzyme L169S/L176S/K36A, in 20 mM PIPES, pH 7.0, and 150 mM NaCl at 37°C); 0.85 s-1 for 4-Methylumbelliferyl butyrate (mutant enzyme L171Q, in 20 mM PIPES, pH 7.0, and 150 mM NaCl at 37°C); 0.98 s-1 for 4-Methylumbelliferyl butyrate (mutant enzyme L167Q/L171Q, in 20 mM PIPES, pH 7.0, and 150 mM NaCl at 37°C); 1.13 s-1 for 4-Methylumbelliferyl butyrate (wild type enzyme, in 20 mM PIPES, pH 7.0, and 150 mM NaCl at 37°C); 1.17 s-1 for 4-Methylumbelliferyl butyrate (mutant enzyme L167Q/L174Q, in 20 mM PIPES, pH 7.0, and 150 mM NaCl at 37°C)
kcat/KM: 1.5 mM-1 s-1 for umbelliferyl arachidonate (wild type enzyme, in 20 mM PIPES, pH 7.0, and 150 mM NaCl at 37°C); 1.7 mM-1 s-1 for umbelliferyl arachidonate (mutant enzyme L169S/L176S, in 20 mM PIPES, pH 7.0, and 150 mM NaCl at 37°C); 3.3 mM-1 s-1 for 4-Methylumbelliferyl butyrate (mutant enzyme L169S/L176S/K165A, in 20 mM PIPES, pH 7.0, and 150 mM NaCl at 37°C); 4.2 mM-1 s-1 for 4-Methylumbelliferyl butyrate (mutant enzyme L169S/L176S/K36A/K226A, in 20 mM PIPES, pH 7.0, and 150 mM NaCl at 37°C); 5.5 mM-1 s-1 for 4-Methylumbelliferyl butyrate (mutant enzyme L169S/L176S/K160A, in 20 mM PIPES, pH 7.0, and 150 mM NaCl at 37°C); 5.8 mM-1 s-1 for 4-Methylumbelliferyl butyrate (mutant enzyme L169S/L176S, in 20 mM PIPES, pH 7.0, and 150 mM NaCl at 37°C); 5.8 mM-1 s-1 for 4-Methylumbelliferyl butyrate (mutant enzyme L169S/L176S/K226A, in 20 mM PIPES, pH 7.0, and 150 mM NaCl at 37°C); 6.8 mM-1 s-1 for 4-Methylumbelliferyl butyrate (mutant enzyme L169S/L176S/K36A, in 20 mM PIPES, pH 7.0, and 150 mM NaCl at 37°C); 7 mM-1 s-1 for 4-Methylumbelliferyl butyrate (wild type enzyme, in 20 mM PIPES, pH 7.0, and 150 mM NaCl at 37°C); 8 mM-1 s-1 for 4-Methylumbelliferyl butyrate (mutant enzyme L171Q, in 20 mM PIPES, pH 7.0, and 150 mM NaCl at 37°C); 8.7 mM-1 s-1 for 4-Methylumbelliferyl butyrate (mutant enzyme L171Q/L174Q, in 20 mM PIPES, pH 7.0, and 150 mM NaCl at 37°C); 11.8 mM-1 s-1 for 4-Methylumbelliferyl butyrate (mutant enzyme L167Q/L171Q, in 20 mM PIPES, pH 7.0, and 150 mM NaCl at 37°C); 13.8 mM-1 s-1 for 4-Methylumbelliferyl butyrate (mutant enzyme L167Q/L174Q, in 20 mM PIPES, pH 7.0, and 150 mM NaCl at 37°C)
Localisation: membrane
Variants: L167Q/L171Q (the mutant shows increased catalytic efficiency with 4-methylumbelliferyl butyrate compared to the wild type enzyme); L167Q/L174Q (the mutant shows increased catalytic efficiency with 4-methylumbelliferyl butyrate compared to the wild type enzyme); L169S/L176S (the mutant shows reduced catalytic efficiency with 4-methylumbelliferyl butyrate and increased catalytic efficiency with umbelliferyl arachidonate compared to the wild type enzyme); L169S/L176S (the mutant shows reduced catalytic efficiency with 4-methylumbelliferyl butyrate compared to the wild type enzyme); L169S/L176S/K160A (the mutant shows reduced catalytic efficiency with 4-methylumbelliferyl butyrate compared to the wild type enzyme); L169S/L176S/K165A (the mutant shows reduced catalytic efficiency with 4-methylumbelliferyl butyrate compared to the wild type enzyme); L169S/L176S/K226A (the mutant shows reduced catalytic efficiency with 4-methylumbelliferyl butyrate compared to the wild type enzyme); L169S/L176S/K36A (the mutant shows about wild type catalytic efficiency with 4-methylumbelliferyl butyrate); L169S/L176S/K36A/K226A (the mutant shows reduced catalytic efficiency with 4-methylumbelliferyl butyrate compared to the wild type enzyme); L171Q (the mutant shows about wild type catalytic efficiency with 4-methylumbelliferyl butyrate); L171Q/L174Q (the mutant shows increased catalytic efficiency with 4-methylumbelliferyl butyrate compared to the wild type enzyme)
Thermal stability: 58 °C (the midpoint of the melting transition is calculated to be 58°C for wild type enzyme)
Crystal structure: in complex with methyl arachidonyl fluorophosphonate, hanging drop vapor diffusion method, using 6-10% (w/v) PEGMME 5000, 100 mM Na-MES pH 6.0, 0.2% (w/v) glucopyranoside, at 22°C
Cloning: expressed in Escherichia coli BL21 and Rosetta cells. Expression in the baculovirus expression system produced only insoluble, aggregated protein
Purification: His-Trap column chromatography and Superdex 200 gel filtration
Names used: MGL; monoglyceride lipase

Karageorgos, I.; Wales, T.E.; Janero, D.R.; Zvonok, N.; Vemuri, V.K.; Engen, J.R.; Makriyannis, A. Active-site inhibitors modulate the dynamic properties of human monoacylglycerol lipase: a hydrogen exchange mass spectrometry study (2013), Biochemistry, 52, 5016-5026.
Organisms: Homo sapiens
Substrates and products: 2-arachidonoylglycerol + H2O -> glycerol + arachidonic acid
Inhibitors (-): AM6580 (irreversible inhibitor, i.e. [4-(9H-fluoren-9-yl)-piperazin-1-yl][1,2,3]triazolo[4,5-b]pyridin-1-ylmethanone); AM6701 (slowly reversible inhibition, i.e. 5-((biphenyl-4-yl)methyl)-N,N-dimethyl-2H-tetra-zole-2-carboxamide)
KM: 0.044 mM for 2-arachidonoylglycerol (pH and temperature not specified in the publication)
Subunits: monomer (1 * 35000, SDS-PAGE); monomer (1 * 34178, calculated from amino acid sequence)
Molecular weight: 34178 Da (1 * 34178, calculated from amino acid sequence); 35000 Da (1 * 35000, SDS-PAGE)
Cloning: expressed in Escherichia coli
Purification: TALON metal affinity resin column chromatography
Names used: MGL; monoacylglycerol lipase

Rengachari, S.; Bezerra, G.A.; Riegler-Berket, L.; Gruber, C.C.; Sturm, C.; Taschler, U.; Boeszoermenyi, A.; Dreveny, I.; Zimmermann, R.; Gruber, K.; Oberer, M. The structure of monoacylglycerol lipase from Bacillus sp. H257 reveals unexpected conservation of the cap architecture between bacterial and human enzymes (2012), Biochim. Biophys. Acta, 1821, 1012-1021.
Organisms: Bacillus sp. (in: Bacteria), Bacillus sp. (in: Bacteria) H-257
Protein: P82597 [Bacillus sp. (in: Bacteria), Bacillus sp. (in: Bacteria) H-257]
Inhibitors (-): JZL184 [Bacillus sp. (in: Bacteria)]; phenylmethylsulfonyl fluoride [Bacillus sp. (in: Bacteria)]
Crystal structure: sitting drop vapor diffusion method, using 0.1 M MES/imidazole pH 6.5, 12.5% (w/v) PEG 1000, 12.5% (w/v) PEG 3350, 12.5% (w/v) MPD [Bacillus sp. (in: Bacteria)]
Cloning: expressed in Escherichia coli BL21(DE3) cells [Bacillus sp. (in: Bacteria)]
Purification: Ni-NTA agarose column chromatography and Superdex 200 gel filtration [Bacillus sp. (in: Bacteria)]
Names used: MGL [Bacillus sp. (in: Bacteria)]; monoacylglycerol lipase [Bacillus sp. (in: Bacteria)]

Afzal, O.; Kumar, S.; Kumar, R.; Firoz, A.; Jaggi, M.; Bawa, S. Docking based virtual screening and molecular dynamics study to identify potential monoacylglycerol lipase inhibitors (2014), Bioorg. Med. Chem. Lett., 24, 3986-3996.
Organisms: Homo sapiens
Protein: MGLL (Q99685)
Substrates and products: 2-arachidonoylglycerol + H2O -> glycerol + arachidonic acid
Inhibitors (-): (3R)-1-(3,4-dimethylphenyl)-5-oxo-N-[(4-oxo-3,4-dihydrophthalazin-1-yl)methyl]pyrrolidine-3-carboxamide (51.85% residual activity at 0.1 mM); (3R)-N-(3,5-dimethylphenyl)-1-[2-(5-fluoro-1H-indol-3-yl)ethyl]-5-oxopyrrolidine-3-carboxamide (18.61% residual activity at 0.1 mM); (3S)-N-(1,3-benzodioxol-4-ylmethyl)-1-[4-[(2-chlorobenzyl)oxy]phenyl]-5-oxopyrrolidine-3-carboxamide (51.09% residual activity at 0.1 mM); 1H-benzotriazol-1-yl(4-benzylpiperazin-1-yl)methanone; 1H-benzotriazol-1-yl[4-(4-bromobenzyl)piperazin-1-yl]methanone; 1H-benzotriazol-1-yl[4-(4-nitrobenzyl)piperazin-1-yl]methanone; 1H-benzotriazol-1-yl[4-(naphthalen-2-ylmethyl)piperazin-1-yl]methanone; 1H-benzotriazol-1-yl[4-[(2E)-3-phenylprop-2-en-1-yl]piperazin-1-yl]methanone; 2-(7-methoxy-2-oxo-2H-chromen-3-yl)-N-(2-methoxyphenyl)-4-oxo-3,4-dihydrothieno[2,3-d]pyrimidine-6-carboxamide; 3-[(4S)-1-[2-(5-fluoro-1H-indol-3-yl)ethyl]-2,5-dioxoimidazolidin-4-yl]-N-[(1R,2R)-2-methylcyclohexyl]propanamide (57.6% residual activity at 0.1 mM); benzyl [4-(5-methoxy-2-oxo-1,3,4-oxadiazol-3(2H)-yl)-2-methylphenyl]carbamate (5.12% residual activity at 0.1 mM); N-[3-(4-fluorophenyl)-6-oxopyrazolo[5,1-c]pyrido[4,3-e][1,2,4]triazin-7(6H)-yl]-2-(naphthalen-2-yloxy)acetamide (72.3% residual activity at 0.1 mM); N-[4-(1,3-benzothiazol-2-yl)phenyl]-2-(1H-benzotriazol-1-yl)acetamide (14.28% residual activity at 0.1 mM)
IC50: 0.00001 mM for N-[4-(1,3-benzothiazol-2-yl)phenyl]-2-(1H-benzotriazol-1-yl)acetamide (pH and temperature not specified in the publication); 0.000039 mM for (3R)-N-(3,5-dimethylphenyl)-1-[2-(5-fluoro-1H-indol-3-yl)ethyl]-5-oxopyrrolidine-3-carboxamide (pH and temperature not specified in the publication); 0.000424 mM for benzyl [4-(5-methoxy-2-oxo-1,3,4-oxadiazol-3(2H)-yl)-2-methylphenyl]carbamate (pH and temperature not specified in the publication); 0.1 mM for 3-[(4S)-1-[2-(5-fluoro-1H-indol-3-yl)ethyl]-2,5-dioxoimidazolidin-4-yl]-N-[(1R,2R)-2-methylcyclohexyl]propanamide (IC50 above 0.1 mM, pH and temperature not specified in the publication); 0.1 mM for N-[3-(4-fluorophenyl)-6-oxopyrazolo[5,1-c]pyrido[4,3-e][1,2,4]triazin-7(6H)-yl]-2-(naphthalen-2-yloxy)acetamide (IC50 above 0.1 mM, pH and temperature not specified in the publication); 0.1 mM for (3S)-N-(1,3-benzodioxol-4-ylmethyl)-1-[4-[(2-chlorobenzyl)oxy]phenyl]-5-oxopyrrolidine-3-carboxamide (IC50 around 0.1 mM, pH and temperature not specified in the publication); 0.1 mM for (3R)-1-(3,4-dimethylphenyl)-5-oxo-N-[(4-oxo-3,4-dihydrophthalazin-1-yl)methyl]pyrrolidine-3-carboxamide (IC50 around 0.1 mM, pH and temperature not specified in the publication)
Localisation: cytosol
Names used: MAGL; monoacylglycerol lipase

Li, C.; Vilches-Flores, A.; Zhao, M.; Amiel, S.A.; Jones, P.M.; Persaud, S.J. Expression and function of monoacylglycerol lipase in mouse beta-cells and human islets of Langerhans (2012), Cell. Physiol. Biochem., 30, 347-358.
Organisms: Homo sapiens, Mus musculus
Substrates and products: 2-arachidonoylglycerol + H2O -> glycerol + arachidonic acid [Mus musculus, Homo sapiens]
Inhibitors (-): URB602 [Homo sapiens, Mus musculus]
Source tissue: Langerhans cell [Mus musculus, Homo sapiens]; MIN-6 cell [Mus musculus]; pancreatic islet [Mus musculus, Homo sapiens]
Names used: MGL [Mus musculus, Homo sapiens]; monoacylglycerol lipase [Mus musculus, Homo sapiens]

Cao, Z.; Mulvihill, M.M.; Mukhopadhyay, P.; Xu, H.; Erdelyi, K.; Hao, E.; Holovac, E.; Hasko, G.; Cravatt, B.F.; Nomura, D.K.; Pacher, P. Monoacylglycerol lipase controls endocannabinoid and eicosanoid signaling and hepatic injury in mice (2013), Gastroenterology, 144, 808-817.e15.
Organisms: Mus musculus
Substrates and products: 2-arachidonoylglycerol + H2O -> glycerol + arachidonic acid
Inhibitors (-): JZL184 (selective inhibitor)
Function: malfunction (enzyme inactivation attenuates hepatic ischemia/reperfusion-induced tissue injury, inflammation and oxidative stress); physiological function (monoacylglycerol lipase promotes hepatic injury via endocannabinoid and eicosanoid signaling)
Source tissue: hepatocyte; liver
Names used: MAGL; monoacylglycerol lipase

Rengachari, S.; Aschauer, P.; Schittmayer, M.; Mayer, N.; Gruber, K.; Breinbauer, R.; Birner-Gruenberger, R.; Dreveny, I.; Oberer, M. Conformational plasticity and ligand binding of bacterial monoacylglycerol lipase (2013), J. Biol. Chem., 288, 31093-31104.
Organisms: Bacillus sp. (in: Bacteria), Bacillus sp. (in: Bacteria) H-257
Protein: P82597 [Bacillus sp. (in: Bacteria), Bacillus sp. (in: Bacteria) H-257]
Natural substrates and products: 1-lauroyl-rac-glycerol + H2O -> glycerol + lauric acid (more than 2fold higher activity compared to 1-oleoly-rac-glycerol) [Bacillus sp. (in: Bacteria), Bacillus sp. (in: Bacteria) H-257]
Substrates and products: 1-oleoyl-rac-glycerol + H2O -> glycerol + oleic acid [Bacillus sp. (in: Bacteria), Bacillus sp. (in: Bacteria) H-257]
Crystal structure: sitting drop vapor diffusion method, using 0.1 M MES/imidazole, pH 6.5, 12.5% (w/v) PEG 1000, 12.5% (w/v) PEG 3350, 12.5% (w/v) 2-methyl-2,4-pentanediol or hanging drop vapor diffusion method using 0.1 M citric acid, pH 5.2, and 18% (w/v) PEG3350 [Bacillus sp. (in: Bacteria)]
Names used: MGL [Bacillus sp. (in: Bacteria)]; monoacylglycerol lipase [Bacillus sp. (in: Bacteria)]

Tsurumura, T.; Tsuge, H. Substrate selectivity of bacterial monoacylglycerol lipase based on crystal structure (2014), J. Struct. Funct. Genomics, 15, 83-89.
Organisms: Bacillus sp. (in: Bacteria), Bacillus sp. (in: Bacteria) H-257
Protein: P82597 [Bacillus sp. (in: Bacteria), Bacillus sp. (in: Bacteria) H-257]
Substrates and products: 2-arachidonoylglycerol + H2O -> glycerol + arachidonic acid [Bacillus sp. (in: Bacteria), Bacillus sp. (in: Bacteria) H-257]; arachidonoyl-1-thio-glycerol + H2O -> ? [Bacillus sp. (in: Bacteria), Bacillus sp. (in: Bacteria) H-257]
KM: 1.25 mM for arachidonoyl-1-thio-glycerol (in 10 mM Tris-HCl (pH 7.2), temperature not specified in the publication) [Bacillus sp. (in: Bacteria)]
kcat: 2.66 s-1 for arachidonoyl-1-thio-glycerol (in 10 mM Tris-HCl (pH 7.2), temperature not specified in the publication) [Bacillus sp. (in: Bacteria)]
kcat/KM: 2.1 mM-1 s-1 for arachidonoyl-1-thio-glycerol (in 10 mM Tris-HCl (pH 7.2), temperature not specified in the publication) [Bacillus sp. (in: Bacteria)]
Crystal structure: hanging drop vapor diffusion method, using 1.5 M ammonium sulfate, 100 mM citrate (pH 5.8) and 100 mM tartrate [Bacillus sp. (in: Bacteria)]
Purification: octyl-Sepharose column chromatography, cation exchange column chromatography, and gel filtration [Bacillus sp. (in: Bacteria)]
Names used: MGL [Bacillus sp. (in: Bacteria)]; monoacylglycerol lipase [Bacillus sp. (in: Bacteria)]

Laitinen, T.; Navia-Paldanius, D.; Rytilahti, R.; Marjamaa, J.J.; Ka?izkova, J.; Parkkari, T.; Pantsar, T.; Poso, A.; Laitinen, J.T.; Savinainen, J.R. Mutation of Cys242 of human monoacylglycerol lipase disrupts balanced hydrolysis of 1- and 2-monoacylglycerols and selectively impairs inhibitor potency (2014), Mol. Pharmacol., 85, 510-519.
Organisms: Homo sapiens
Substrates and products: 1-arachidonoylglycerol + H2O -> glycerol + arachidonic acid; 1-capryloyl-rac-glycerol + H2O -> glycerol + caprylic acid; 1-decanoyl-rac-glycerol + H2O -> glycerol + decanoic acid (best substrate); 1-lauroyl-rac-glycerol + H2O -> glycerol + lauric acid; 1-linoleoylglycerol + H2O -> glycerol + linoleic acid; 1-myristoyl-rac-glycerol + H2O -> glycerol + myristic acid; 2-(15-deoxy-DELTA12,14-prostaglandin J2)-glycerol + H2O -> ?; 2-arachidonoylglycerol + H2O -> glycerol + arachidonic acid; 2-linoleoylglycerol + H2O -> glycerol + linoleic acid; 2-palmitoylglycerol + H2O -> glycerol + palmitic acid; prostaglandin D2-glycerol + H2O -> ?; prostaglandin E2-glycerol + H2O -> ?
Inhibitors (-): isopropyldodecylfluorophosphonate; JJKK-048 (i.e. 4-[bis-(benzo[d][1,3]dioxol-5-yl)methyl]-piperidin-1-yl}(1H-1,2,4-triazol-1-yl)methanone); JZL184 (i.e. 4-nitrophenyl 4-(dibenzo[d][1,3]dioxol-5-yl(hydroxy)methyl)piperidine-1-carboxylate); methylarachidonoylfluorophosphonate; N-arachidonoylmaleimide; pristimerin
KM: 0.01 mM for 2-(15-deoxy-DELTA12,14-prostaglandin J2)-glycerol (mutant enzyme C242A, at pH 7.4 and 37°C); 0.013 mM for 2-(15-deoxy-DELTA12,14-prostaglandin J2)-glycerol (mutant enzyme C201A, at pH 7.4 and 37°C); 0.015 mM for 2-(15-deoxy-DELTA12,14-prostaglandin J2)-glycerol (wild type enzyme, at pH 7.4 and 37°C); 0.016 mM for 2-(15-deoxy-DELTA12,14-prostaglandin J2)-glycerol (mutant enzyme C208A, at pH 7.4 and 37°C)
Variants: C201A (the mutation causes a significant reduction in overall activity particularly skewing the balanced hydrolysis of monoacyl glycerol isomers to favor the 2-isomer over the 1-isomer); C208A (the mutation causes a significant reduction in overall activity particularly skewing the balanced hydrolysis of monoacyl glycerol isomers to favor the 2-isomer over the 1-isomer); C242A (the mutation causes a significant reduction in overall activity particularly skewing the balanced hydrolysis of monoacyl glycerol isomers to favor the 2-isomer over the 1-isomer); Y194A (the mutation causes a significant reduction in overall activity); Y194A/C242A (the mutation causes a significant reduction in overall activity)
Cloning: expressed in HEK-293 cells
Names used: MGL; monoacylglycerol lipase

Savinainen, J.R.; Kansanen, E.; Pantsar, T.; Navia-Paldanius, D.; Parkkari, T.; Lehtonen, M.; Laitinen, T.; Nevalainen, T.; Poso, A.; Levonen, A.L.; Laitinen, J.T. Robust hydrolysis of prostaglandin glycerol esters by human monoacylglycerol lipase (MAGL) (2014), Mol. Pharmacol., 86, 522-535.
Organisms: Homo sapiens
Protein: MGLL (Q99685)
Natural substrates and products: 1-arachidonoylglycerol + H2O -> glycerol + arachidonic acid (best substrate); 2-arachidonoylglycerol + H2O -> glycerol + arachidonic acid
Substrates and products: 1-decanoyl-rac-glycerol + H2O -> glycerol + decanoic acid; 2-(15-deoxy-DELTA12,14-prostaglandin J2)-glycerol + H2O -> ? (highest preference); prostaglandin D2-glycerol + H2O -> ?; prostaglandin E2-glycerol + H2O -> ?; prostaglandin F2alpha-glycerol + H2O -> ?
Inhibitors (-): [4-[bis(1,3-benzodioxol-5-yl)methyl]-1-piperidinyl](1H-1,2,4-triazol-1-yl)methanone (a highly potent selective inhibitor)
IC50: 0.0000002 mM for [4-[bis(1,3-benzodioxol-5-yl)methyl]-1-piperidinyl](1H-1,2,4-triazol-1-yl)methanone (at pH 7.4 and 37°C)
KM: 0.0097 mM for 2-arachidonoylglycerol (at pH 7.4 and 37°C); 0.0122 mM for 2-(15-deoxy-DELTA12,14-prostaglandin J2)-glycerol (at pH 7.4 and 37°C); 0.02 mM for 1-decanoyl-rac-glycerol (at pH 7.4 and 37°C)
Source tissue: HEK-293 cell
Subunits: x * 33000, SDS-PAGE
Molecular weight: 33000 Da (x * 33000, SDS-PAGE)
Names used: MAGL; monoacylglycerol lipase

Chon, S.H.; Douglass, J.D.; Zhou, Y.X.; Malik, N.; Dixon, J.L.; Brinker, A.; Quadro, L.; Storch, J. Over-expression of monoacylglycerol lipase (MGL) in small intestine alters endocannabinoid levels and whole body energy balance, resulting in obesity (2012), PLoS ONE, 7, e43962.
Organisms: Mus musculus
Substrates and products: 2-arachidonoylglycerol + H2O -> glycerol + arachidonic acid
Function: physiological function (over-expression of monoacylglycerol lipase in small intestine alters endocannabinoid levels and whole body energy balance, resulting in obesity)
Source tissue: adipose tissue; brain; liver; small intestine
Names used: MGL; monoacylglycerol lipase

Chen, H.; Tian, R.; Ni, Z.; Zhang, Z.; Chen, H.; Guo, Q.; Saier, M.H. Conformational transition pathway in the inhibitor binding process of human monoacylglycerol lipase (2014), Protein J., 33, 503-511.
Organisms: Homo sapiens
Substrates and products: 2-arachidonoylglycerol + H2O -> glycerol + arachidonic acid
Names used: MGL; monoacylglycerol lipase

Lauria, S.; Casati, S.; Ciuffreda, P. Synthesis and characterization of a new fluorogenic substrate for monoacylglycerol lipase and application to inhibition studies (2015), Anal. Bioanal. Chem., 407, 8163-8167 .
Organisms: Homo sapiens
Protein: MGLL (Q99685)
Substrates and products: 7-hydroxycoumarinyl arachidonate + H2O -> 7-hydroxycoumarin + arachidonate (fluorescence detection using a fluorogenic probe 1,3-dihydroxypropan-2-yl-4-pyren-1-ylbutanoate); 7-hydroxyresorufinyl arachidonate + H2O -> 7-hydroxyresorufin + arachidonate (a red fluorogenic substrate, 7-HRA, that is stable in 10% DMSO for at least 36 h at room temperature and for at least 6 months at 4°C, synthesis, overview); human monoacylglycerol lipase (MAGL) displays catalytic activity on monoacyl glycerols with medium to long-chain lipophylic moieties such as stearoyl, palmitoyl, oleoyl, and especially arachidonoyl groups. MAGL also demonstrates preference for the hydrolysis of 2-acyl glycerols over their 1(3)-regioisomers. Measurement of MAGL-catalyzed hydrolysis of p-nitrophenyl alkyl esters by monitoring the liberation of p-nitrophenol. Fluorogenic enzyme assay method evaluation, overview
Inhibitors (-): JZL184; methyl arachidonyl fluorophosphonate; URB602
IC50: 0.0000054 mM for methyl arachidonyl fluorophosphonate (pH 7.4, 22°C); 0.0002177 mM for JZL184 (pH 7.4, 22°C); 0.0091 mM for URB602 (pH 7.4, 22°C)
Function: evolution (human monoacylglycerol lipase (MAGL) is a soluble serine hydrolase that belongs to the alpha/beta hydrolase fold superfamily); the enzyme is a serine hydrolase; physiological function (human monoacylglycerol lipase (MAGL) regulates 2-arachidonoyl glycerol level in the endocannabinoid system, which is implicated in a number of severe diseases. It is the main enzyme responsible for inactivating endocannabinoid agonist 2-arachidonoylglycerol (2-AG) for central CB1 and peripheral CB2 receptors and consequently for reducing its (patho)physiological effects. MAGL modulates endocannabinoid signaling in vivo by hydrolysis of 2-AG to arachidonic acid and glycerol)
Source tissue: commercial preparation
pH optimum: 7.4 (assay at)
Temperature optimum: 22 °C (assay at room temperature)
Names used: MAGL; monoacylglycerol lipase